Curated chemical-gene interactions, Comparative Toxicogenomics Database (part 74 of 110)
Organism: Homo sapiens

- [NOG protein co-treated with Panobinostat co-treated with the compound co-treated with 4-(5-benzo(1,3)dioxol-5-yl-4-pyridin-2-yl-1H-imidazol-2-yl)benzamide] results in decreased expression of TOX3 mRNA (PMID 27188386)
- [NOG protein co-treated with Panobinostat co-treated with the compound co-treated with 4-(5-benzo(1,3)dioxol-5-yl-4-pyridin-2-yl-1H-imidazol-2-yl)benzamide] results in decreased expression of TPBG mRNA (PMID 27188386)
- [NOG protein co-treated with Panobinostat co-treated with the compound co-treated with 4-(5-benzo(1,3)dioxol-5-yl-4-pyridin-2-yl-1H-imidazol-2-yl)benzamide] results in decreased expression of TRPC4 mRNA (PMID 27188386)
- [NOG protein co-treated with Panobinostat co-treated with the compound co-treated with 4-(5-benzo(1,3)dioxol-5-yl-4-pyridin-2-yl-1H-imidazol-2-yl)benzamide] results in decreased expression of TSHZ2 mRNA (PMID 27188386)
- [NOG protein co-treated with Panobinostat co-treated with the compound co-treated with 4-(5-benzo(1,3)dioxol-5-yl-4-pyridin-2-yl-1H-imidazol-2-yl)benzamide] results in decreased expression of TSPOAP1-AS1 mRNA (PMID 27188386)
- [NOG protein co-treated with Panobinostat co-treated with the compound co-treated with 4-(5-benzo(1,3)dioxol-5-yl-4-pyridin-2-yl-1H-imidazol-2-yl)benzamide] results in decreased expression of TSPOAP1 mRNA (PMID 27188386)
- [NOG protein co-treated with Panobinostat co-treated with the compound co-treated with 4-(5-benzo(1,3)dioxol-5-yl-4-pyridin-2-yl-1H-imidazol-2-yl)benzamide] results in decreased expression of TTLL6 mRNA (PMID 27188386)
- [NOG protein co-treated with Panobinostat co-treated with the compound co-treated with 4-(5-benzo(1,3)dioxol-5-yl-4-pyridin-2-yl-1H-imidazol-2-yl)benzamide] results in decreased expression of TVP23A mRNA (PMID 27188386)
- [NOG protein co-treated with Panobinostat co-treated with the compound co-treated with 4-(5-benzo(1,3)dioxol-5-yl-4-pyridin-2-yl-1H-imidazol-2-yl)benzamide] results in decreased expression of UNC5A mRNA (PMID 27188386)
- [NOG protein co-treated with Panobinostat co-treated with the compound co-treated with 4-(5-benzo(1,3)dioxol-5-yl-4-pyridin-2-yl-1H-imidazol-2-yl)benzamide] results in decreased expression of UQCC2 mRNA (PMID 27188386)
- [NOG protein co-treated with Panobinostat co-treated with the compound co-treated with 4-(5-benzo(1,3)dioxol-5-yl-4-pyridin-2-yl-1H-imidazol-2-yl)benzamide] results in decreased expression of USP49 mRNA (PMID 27188386)
- [NOG protein co-treated with Panobinostat co-treated with the compound co-treated with 4-(5-benzo(1,3)dioxol-5-yl-4-pyridin-2-yl-1H-imidazol-2-yl)benzamide] results in decreased expression of VAPA mRNA (PMID 27188386)
- [NOG protein co-treated with Panobinostat co-treated with the compound co-treated with 4-(5-benzo(1,3)dioxol-5-yl-4-pyridin-2-yl-1H-imidazol-2-yl)benzamide] results in decreased expression of WNT5A mRNA (PMID 27188386)
- [NOG protein co-treated with Panobinostat co-treated with the compound co-treated with 4-(5-benzo(1,3)dioxol-5-yl-4-pyridin-2-yl-1H-imidazol-2-yl)benzamide] results in decreased expression of WNT5B mRNA (PMID 27188386)
- [NOG protein co-treated with Panobinostat co-treated with the compound co-treated with 4-(5-benzo(1,3)dioxol-5-yl-4-pyridin-2-yl-1H-imidazol-2-yl)benzamide] results in decreased expression of YPEL1 mRNA (PMID 27188386)
- [NOG protein co-treated with Panobinostat co-treated with the compound co-treated with 4-(5-benzo(1,3)dioxol-5-yl-4-pyridin-2-yl-1H-imidazol-2-yl)benzamide] results in decreased expression of ZBTB16 mRNA (PMID 27188386)
- [NOG protein co-treated with Panobinostat co-treated with the compound co-treated with 4-(5-benzo(1,3)dioxol-5-yl-4-pyridin-2-yl-1H-imidazol-2-yl)benzamide] results in decreased expression of ZC3H12C mRNA (PMID 27188386)
- [NOG protein co-treated with Panobinostat co-treated with the compound co-treated with 4-(5-benzo(1,3)dioxol-5-yl-4-pyridin-2-yl-1H-imidazol-2-yl)benzamide] results in decreased expression of ZC3H6 mRNA (PMID 27188386)
- [NOG protein co-treated with Panobinostat co-treated with the compound co-treated with 4-(5-benzo(1,3)dioxol-5-yl-4-pyridin-2-yl-1H-imidazol-2-yl)benzamide] results in decreased expression of ZEB1 mRNA (PMID 27188386)
- [NOG protein co-treated with Panobinostat co-treated with the compound co-treated with 4-(5-benzo(1,3)dioxol-5-yl-4-pyridin-2-yl-1H-imidazol-2-yl)benzamide] results in decreased expression of ZFP14 mRNA (PMID 27188386)
- [NOG protein co-treated with Panobinostat co-treated with the compound co-treated with 4-(5-benzo(1,3)dioxol-5-yl-4-pyridin-2-yl-1H-imidazol-2-yl)benzamide] results in decreased expression of ZFP2 mRNA (PMID 27188386)
- [NOG protein co-treated with Panobinostat co-treated with the compound co-treated with 4-(5-benzo(1,3)dioxol-5-yl-4-pyridin-2-yl-1H-imidazol-2-yl)benzamide] results in decreased expression of ZMYM2 mRNA (PMID 27188386)
- [NOG protein co-treated with Panobinostat co-treated with the compound co-treated with 4-(5-benzo(1,3)dioxol-5-yl-4-pyridin-2-yl-1H-imidazol-2-yl)benzamide] results in decreased expression of ZNF287 mRNA (PMID 27188386)
- [NOG protein co-treated with Panobinostat co-treated with the compound co-treated with 4-(5-benzo(1,3)dioxol-5-yl-4-pyridin-2-yl-1H-imidazol-2-yl)benzamide] results in decreased expression of ZNF385B mRNA (PMID 27188386)
- [NOG protein co-treated with Panobinostat co-treated with the compound co-treated with 4-(5-benzo(1,3)dioxol-5-yl-4-pyridin-2-yl-1H-imidazol-2-yl)benzamide] results in decreased expression of ZNF385D mRNA (PMID 27188386)
- [NOG protein co-treated with Panobinostat co-treated with the compound co-treated with 4-(5-benzo(1,3)dioxol-5-yl-4-pyridin-2-yl-1H-imidazol-2-yl)benzamide] results in decreased expression of ZNF436-AS1 mRNA (PMID 27188386)
- [NOG protein co-treated with Panobinostat co-treated with the compound co-treated with 4-(5-benzo(1,3)dioxol-5-yl-4-pyridin-2-yl-1H-imidazol-2-yl)benzamide] results in decreased expression of ZNF436 mRNA (PMID 27188386)
- [NOG protein co-treated with Panobinostat co-treated with the compound co-treated with 4-(5-benzo(1,3)dioxol-5-yl-4-pyridin-2-yl-1H-imidazol-2-yl)benzamide] results in decreased expression of ZNF483 mRNA (PMID 27188386)
- [NOG protein co-treated with Panobinostat co-treated with the compound co-treated with 4-(5-benzo(1,3)dioxol-5-yl-4-pyridin-2-yl-1H-imidazol-2-yl)benzamide] results in decreased expression of ZNF503-AS2 mRNA (PMID 27188386)
- [NOG protein co-treated with Panobinostat co-treated with the compound co-treated with 4-(5-benzo(1,3)dioxol-5-yl-4-pyridin-2-yl-1H-imidazol-2-yl)benzamide] results in decreased expression of ZNF503 mRNA (PMID 27188386)
- [NOG protein co-treated with Panobinostat co-treated with the compound co-treated with 4-(5-benzo(1,3)dioxol-5-yl-4-pyridin-2-yl-1H-imidazol-2-yl)benzamide] results in decreased expression of ZNF519 mRNA (PMID 27188386)
- [NOG protein co-treated with Panobinostat co-treated with the compound co-treated with 4-(5-benzo(1,3)dioxol-5-yl-4-pyridin-2-yl-1H-imidazol-2-yl)benzamide] results in decreased expression of ZNF521 mRNA (PMID 27188386)
- [NOG protein co-treated with Panobinostat co-treated with the compound co-treated with 4-(5-benzo(1,3)dioxol-5-yl-4-pyridin-2-yl-1H-imidazol-2-yl)benzamide] results in decreased expression of ZNF785 mRNA (PMID 27188386)
- [NOG protein co-treated with Panobinostat co-treated with the compound co-treated with 4-(5-benzo(1,3)dioxol-5-yl-4-pyridin-2-yl-1H-imidazol-2-yl)benzamide] results in decreased expression of ZNF93 mRNA (PMID 27188386)
- [NOG protein co-treated with Panobinostat co-treated with the compound co-treated with 4-(5-benzo(1,3)dioxol-5-yl-4-pyridin-2-yl-1H-imidazol-2-yl)benzamide] results in decreased expression of ZRANB3 mRNA (PMID 27188386)
- [NOG protein co-treated with Panobinostat co-treated with the compound co-treated with 4-(5-benzo(1,3)dioxol-5-yl-4-pyridin-2-yl-1H-imidazol-2-yl)benzamide] results in decreased expression of ZSCAN16-AS1 mRNA (PMID 27188386)
- [NOG protein co-treated with Panobinostat co-treated with the compound co-treated with 4-(5-benzo(1,3)dioxol-5-yl-4-pyridin-2-yl-1H-imidazol-2-yl)benzamide] results in increased expression of NOG mRNA (PMID 27188386, 27188386)
- [NOG protein co-treated with Panobinostat co-treated with the compound co-treated with 4-(5-benzo(1,3)dioxol-5-yl-4-pyridin-2-yl-1H-imidazol-2-yl)benzamide] results in increased expression of NPFFR2 mRNA (PMID 27188386)
- [NOG protein co-treated with Panobinostat co-treated with the compound co-treated with 4-(5-benzo(1,3)dioxol-5-yl-4-pyridin-2-yl-1H-imidazol-2-yl)benzamide] results in increased expression of NPNT mRNA (PMID 27188386)
- [NOG protein co-treated with Panobinostat co-treated with the compound co-treated with 4-(5-benzo(1,3)dioxol-5-yl-4-pyridin-2-yl-1H-imidazol-2-yl)benzamide] results in increased expression of NPR3 mRNA (PMID 27188386)
- [NOG protein co-treated with Panobinostat co-treated with the compound co-treated with 4-(5-benzo(1,3)dioxol-5-yl-4-pyridin-2-yl-1H-imidazol-2-yl)benzamide] results in increased expression of NPY mRNA (PMID 27188386)
- [NOG protein co-treated with Panobinostat co-treated with the compound co-treated with 4-(5-benzo(1,3)dioxol-5-yl-4-pyridin-2-yl-1H-imidazol-2-yl)benzamide] results in increased expression of NQO1 mRNA (PMID 27188386)
- [NOG protein co-treated with Panobinostat co-treated with the compound co-treated with 4-(5-benzo(1,3)dioxol-5-yl-4-pyridin-2-yl-1H-imidazol-2-yl)benzamide] results in increased expression of NQO2 mRNA (PMID 27188386)
- [NOG protein co-treated with Panobinostat co-treated with the compound co-treated with 4-(5-benzo(1,3)dioxol-5-yl-4-pyridin-2-yl-1H-imidazol-2-yl)benzamide] results in increased expression of NR2F1 mRNA (PMID 27188386)
- [NOG protein co-treated with Panobinostat co-treated with the compound co-treated with 4-(5-benzo(1,3)dioxol-5-yl-4-pyridin-2-yl-1H-imidazol-2-yl)benzamide] results in increased expression of NRIP1 mRNA (PMID 27188386)
- [NOG protein co-treated with Panobinostat co-treated with the compound co-treated with 4-(5-benzo(1,3)dioxol-5-yl-4-pyridin-2-yl-1H-imidazol-2-yl)benzamide] results in increased expression of NRK mRNA (PMID 27188386)
- [NOG protein co-treated with Panobinostat co-treated with the compound co-treated with 4-(5-benzo(1,3)dioxol-5-yl-4-pyridin-2-yl-1H-imidazol-2-yl)benzamide] results in increased expression of NRP1 mRNA (PMID 27188386)
- [NOG protein co-treated with Panobinostat co-treated with the compound co-treated with 4-(5-benzo(1,3)dioxol-5-yl-4-pyridin-2-yl-1H-imidazol-2-yl)benzamide] results in increased expression of NRP2 mRNA (PMID 27188386)
- [NOG protein co-treated with Panobinostat co-treated with the compound co-treated with 4-(5-benzo(1,3)dioxol-5-yl-4-pyridin-2-yl-1H-imidazol-2-yl)benzamide] results in increased expression of NUDT4 mRNA (PMID 27188386)
- [NOG protein co-treated with Panobinostat co-treated with the compound co-treated with 4-(5-benzo(1,3)dioxol-5-yl-4-pyridin-2-yl-1H-imidazol-2-yl)benzamide] results in increased expression of NWD2 mRNA (PMID 27188386)
- [NOG protein co-treated with Panobinostat co-treated with the compound co-treated with 4-(5-benzo(1,3)dioxol-5-yl-4-pyridin-2-yl-1H-imidazol-2-yl)benzamide] results in increased expression of OAT mRNA (PMID 27188386)
- [NOG protein co-treated with Panobinostat co-treated with the compound co-treated with 4-(5-benzo(1,3)dioxol-5-yl-4-pyridin-2-yl-1H-imidazol-2-yl)benzamide] results in increased expression of OLFM3 mRNA (PMID 27188386)
- [NOG protein co-treated with Panobinostat co-treated with the compound co-treated with 4-(5-benzo(1,3)dioxol-5-yl-4-pyridin-2-yl-1H-imidazol-2-yl)benzamide] results in increased expression of OLFML3 mRNA (PMID 27188386)
- [NOG protein co-treated with Panobinostat co-treated with the compound co-treated with 4-(5-benzo(1,3)dioxol-5-yl-4-pyridin-2-yl-1H-imidazol-2-yl)benzamide] results in increased expression of OLIG3 mRNA (PMID 27188386)
- [NOG protein co-treated with Panobinostat co-treated with the compound co-treated with 4-(5-benzo(1,3)dioxol-5-yl-4-pyridin-2-yl-1H-imidazol-2-yl)benzamide] results in increased expression of OPCML mRNA (PMID 27188386)
- [NOG protein co-treated with Panobinostat co-treated with the compound co-treated with 4-(5-benzo(1,3)dioxol-5-yl-4-pyridin-2-yl-1H-imidazol-2-yl)benzamide] results in increased expression of OSBPL10 mRNA (PMID 27188386)
- [NOG protein co-treated with Panobinostat co-treated with the compound co-treated with 4-(5-benzo(1,3)dioxol-5-yl-4-pyridin-2-yl-1H-imidazol-2-yl)benzamide] results in increased expression of OVOL1 mRNA (PMID 27188386)
- [NOG protein co-treated with Panobinostat co-treated with the compound co-treated with 4-(5-benzo(1,3)dioxol-5-yl-4-pyridin-2-yl-1H-imidazol-2-yl)benzamide] results in increased expression of OVOL2 mRNA (PMID 27188386)
- [NOG protein co-treated with Panobinostat co-treated with the compound co-treated with 4-(5-benzo(1,3)dioxol-5-yl-4-pyridin-2-yl-1H-imidazol-2-yl)benzamide] results in increased expression of PABPC4L mRNA (PMID 27188386)
- [NOG protein co-treated with Panobinostat co-treated with the compound co-treated with 4-(5-benzo(1,3)dioxol-5-yl-4-pyridin-2-yl-1H-imidazol-2-yl)benzamide] results in increased expression of PATJ mRNA (PMID 27188386)
- [NOG protein co-treated with Panobinostat co-treated with the compound co-treated with 4-(5-benzo(1,3)dioxol-5-yl-4-pyridin-2-yl-1H-imidazol-2-yl)benzamide] results in increased expression of PAX2 mRNA (PMID 27188386)
- [NOG protein co-treated with Panobinostat co-treated with the compound co-treated with 4-(5-benzo(1,3)dioxol-5-yl-4-pyridin-2-yl-1H-imidazol-2-yl)benzamide] results in increased expression of PAX3 mRNA (PMID 27188386)
- [NOG protein co-treated with Panobinostat co-treated with the compound co-treated with 4-(5-benzo(1,3)dioxol-5-yl-4-pyridin-2-yl-1H-imidazol-2-yl)benzamide] results in increased expression of PAX7 mRNA (PMID 27188386)
- [NOG protein co-treated with Panobinostat co-treated with the compound co-treated with 4-(5-benzo(1,3)dioxol-5-yl-4-pyridin-2-yl-1H-imidazol-2-yl)benzamide] results in increased expression of PCDH10 mRNA (PMID 27188386)
- [NOG protein co-treated with Panobinostat co-treated with the compound co-treated with 4-(5-benzo(1,3)dioxol-5-yl-4-pyridin-2-yl-1H-imidazol-2-yl)benzamide] results in increased expression of PCDH20 mRNA (PMID 27188386)
- [NOG protein co-treated with Panobinostat co-treated with the compound co-treated with 4-(5-benzo(1,3)dioxol-5-yl-4-pyridin-2-yl-1H-imidazol-2-yl)benzamide] results in increased expression of PCDH7 mRNA (PMID 27188386)
- [NOG protein co-treated with Panobinostat co-treated with the compound co-treated with 4-(5-benzo(1,3)dioxol-5-yl-4-pyridin-2-yl-1H-imidazol-2-yl)benzamide] results in increased expression of PCDH8 mRNA (PMID 27188386)
- [NOG protein co-treated with Panobinostat co-treated with the compound co-treated with 4-(5-benzo(1,3)dioxol-5-yl-4-pyridin-2-yl-1H-imidazol-2-yl)benzamide] results in increased expression of PCK1 mRNA (PMID 27188386)
- [NOG protein co-treated with Panobinostat co-treated with the compound co-treated with 4-(5-benzo(1,3)dioxol-5-yl-4-pyridin-2-yl-1H-imidazol-2-yl)benzamide] results in increased expression of PCOLCE2 mRNA (PMID 27188386)
- [NOG protein co-treated with Panobinostat co-treated with the compound co-treated with 4-(5-benzo(1,3)dioxol-5-yl-4-pyridin-2-yl-1H-imidazol-2-yl)benzamide] results in increased expression of PCOLCE mRNA (PMID 27188386)
- [NOG protein co-treated with Panobinostat co-treated with the compound co-treated with 4-(5-benzo(1,3)dioxol-5-yl-4-pyridin-2-yl-1H-imidazol-2-yl)benzamide] results in increased expression of PCP4L1 mRNA (PMID 27188386)
- [NOG protein co-treated with Panobinostat co-treated with the compound co-treated with 4-(5-benzo(1,3)dioxol-5-yl-4-pyridin-2-yl-1H-imidazol-2-yl)benzamide] results in increased expression of PDE11A mRNA (PMID 27188386)
- [NOG protein co-treated with Panobinostat co-treated with the compound co-treated with 4-(5-benzo(1,3)dioxol-5-yl-4-pyridin-2-yl-1H-imidazol-2-yl)benzamide] results in increased expression of PDE3A mRNA (PMID 27188386)
- [NOG protein co-treated with Panobinostat co-treated with the compound co-treated with 4-(5-benzo(1,3)dioxol-5-yl-4-pyridin-2-yl-1H-imidazol-2-yl)benzamide] results in increased expression of PDE4DIP mRNA (PMID 27188386)
- [NOG protein co-treated with Panobinostat co-treated with the compound co-treated with 4-(5-benzo(1,3)dioxol-5-yl-4-pyridin-2-yl-1H-imidazol-2-yl)benzamide] results in increased expression of PDE4D mRNA (PMID 27188386)
- [NOG protein co-treated with Panobinostat co-treated with the compound co-treated with 4-(5-benzo(1,3)dioxol-5-yl-4-pyridin-2-yl-1H-imidazol-2-yl)benzamide] results in increased expression of PDGFA mRNA (PMID 27188386)
- [NOG protein co-treated with Panobinostat co-treated with the compound co-treated with 4-(5-benzo(1,3)dioxol-5-yl-4-pyridin-2-yl-1H-imidazol-2-yl)benzamide] results in increased expression of PDGFC mRNA (PMID 27188386)
- [NOG protein co-treated with Panobinostat co-treated with the compound co-treated with 4-(5-benzo(1,3)dioxol-5-yl-4-pyridin-2-yl-1H-imidazol-2-yl)benzamide] results in increased expression of PDGFRA mRNA (PMID 27188386)
- [NOG protein co-treated with Panobinostat co-treated with the compound co-treated with 4-(5-benzo(1,3)dioxol-5-yl-4-pyridin-2-yl-1H-imidazol-2-yl)benzamide] results in increased expression of PDIA5 mRNA (PMID 27188386)
- [NOG protein co-treated with Panobinostat co-treated with the compound co-treated with 4-(5-benzo(1,3)dioxol-5-yl-4-pyridin-2-yl-1H-imidazol-2-yl)benzamide] results in increased expression of PDLIM1 mRNA (PMID 27188386)
- [NOG protein co-treated with Panobinostat co-treated with the compound co-treated with 4-(5-benzo(1,3)dioxol-5-yl-4-pyridin-2-yl-1H-imidazol-2-yl)benzamide] results in increased expression of PDPN mRNA (PMID 27188386)
- [NOG protein co-treated with Panobinostat co-treated with the compound co-treated with 4-(5-benzo(1,3)dioxol-5-yl-4-pyridin-2-yl-1H-imidazol-2-yl)benzamide] results in increased expression of PDYN mRNA (PMID 27188386)
- [NOG protein co-treated with Panobinostat co-treated with the compound co-treated with 4-(5-benzo(1,3)dioxol-5-yl-4-pyridin-2-yl-1H-imidazol-2-yl)benzamide] results in increased expression of PFKP mRNA (PMID 27188386)
- [NOG protein co-treated with Panobinostat co-treated with the compound co-treated with 4-(5-benzo(1,3)dioxol-5-yl-4-pyridin-2-yl-1H-imidazol-2-yl)benzamide] results in increased expression of PGCKA1 mRNA (PMID 27188386)
- [NOG protein co-treated with Panobinostat co-treated with the compound co-treated with 4-(5-benzo(1,3)dioxol-5-yl-4-pyridin-2-yl-1H-imidazol-2-yl)benzamide] results in increased expression of PGM1 mRNA (PMID 27188386)
- [NOG protein co-treated with Panobinostat co-treated with the compound co-treated with 4-(5-benzo(1,3)dioxol-5-yl-4-pyridin-2-yl-1H-imidazol-2-yl)benzamide] results in increased expression of PHLDA1 mRNA (PMID 27188386)
- [NOG protein co-treated with Panobinostat co-treated with the compound co-treated with 4-(5-benzo(1,3)dioxol-5-yl-4-pyridin-2-yl-1H-imidazol-2-yl)benzamide] results in increased expression of PHLDA2 mRNA (PMID 27188386)
- [NOG protein co-treated with Panobinostat co-treated with the compound co-treated with 4-(5-benzo(1,3)dioxol-5-yl-4-pyridin-2-yl-1H-imidazol-2-yl)benzamide] results in increased expression of PID1 mRNA (PMID 27188386)
- [NOG protein co-treated with Panobinostat co-treated with the compound co-treated with 4-(5-benzo(1,3)dioxol-5-yl-4-pyridin-2-yl-1H-imidazol-2-yl)benzamide] results in increased expression of PIEZO2 mRNA (PMID 27188386)
- [NOG protein co-treated with Panobinostat co-treated with the compound co-treated with 4-(5-benzo(1,3)dioxol-5-yl-4-pyridin-2-yl-1H-imidazol-2-yl)benzamide] results in increased expression of PIM1 mRNA (PMID 27188386)
- [NOG protein co-treated with Panobinostat co-treated with the compound co-treated with 4-(5-benzo(1,3)dioxol-5-yl-4-pyridin-2-yl-1H-imidazol-2-yl)benzamide] results in increased expression of PIPOX mRNA (PMID 27188386)
- [NOG protein co-treated with Panobinostat co-treated with the compound co-treated with 4-(5-benzo(1,3)dioxol-5-yl-4-pyridin-2-yl-1H-imidazol-2-yl)benzamide] results in increased expression of PITX2 mRNA (PMID 27188386)
- [NOG protein co-treated with Panobinostat co-treated with the compound co-treated with 4-(5-benzo(1,3)dioxol-5-yl-4-pyridin-2-yl-1H-imidazol-2-yl)benzamide] results in increased expression of PKDCC mRNA (PMID 27188386)
- [NOG protein co-treated with Panobinostat co-treated with the compound co-treated with 4-(5-benzo(1,3)dioxol-5-yl-4-pyridin-2-yl-1H-imidazol-2-yl)benzamide] results in increased expression of PKM mRNA (PMID 27188386)
- [NOG protein co-treated with Panobinostat co-treated with the compound co-treated with 4-(5-benzo(1,3)dioxol-5-yl-4-pyridin-2-yl-1H-imidazol-2-yl)benzamide] results in increased expression of PKNOX2 mRNA (PMID 27188386)
- [NOG protein co-treated with Panobinostat co-treated with the compound co-treated with 4-(5-benzo(1,3)dioxol-5-yl-4-pyridin-2-yl-1H-imidazol-2-yl)benzamide] results in increased expression of PLA2G2A mRNA (PMID 27188386)
- [NOG protein co-treated with Panobinostat co-treated with the compound co-treated with 4-(5-benzo(1,3)dioxol-5-yl-4-pyridin-2-yl-1H-imidazol-2-yl)benzamide] results in increased expression of PLA2G4A mRNA (PMID 27188386)
- [NOG protein co-treated with Panobinostat co-treated with the compound co-treated with 4-(5-benzo(1,3)dioxol-5-yl-4-pyridin-2-yl-1H-imidazol-2-yl)benzamide] results in increased expression of PLA2G7 mRNA (PMID 27188386)
- [NOG protein co-treated with Panobinostat co-treated with the compound co-treated with 4-(5-benzo(1,3)dioxol-5-yl-4-pyridin-2-yl-1H-imidazol-2-yl)benzamide] results in increased expression of PLAAT5 mRNA (PMID 27188386)
- [NOG protein co-treated with Panobinostat co-treated with the compound co-treated with 4-(5-benzo(1,3)dioxol-5-yl-4-pyridin-2-yl-1H-imidazol-2-yl)benzamide] results in increased expression of PLAT mRNA (PMID 27188386)
- [NOG protein co-treated with Panobinostat co-treated with the compound co-treated with 4-(5-benzo(1,3)dioxol-5-yl-4-pyridin-2-yl-1H-imidazol-2-yl)benzamide] results in increased expression of PLAU mRNA (PMID 27188386)
- [NOG protein co-treated with Panobinostat co-treated with the compound co-treated with 4-(5-benzo(1,3)dioxol-5-yl-4-pyridin-2-yl-1H-imidazol-2-yl)benzamide] results in increased expression of PLBD1 mRNA (PMID 27188386)
- [NOG protein co-treated with Panobinostat co-treated with the compound co-treated with 4-(5-benzo(1,3)dioxol-5-yl-4-pyridin-2-yl-1H-imidazol-2-yl)benzamide] results in increased expression of PLCE1 mRNA (PMID 27188386)
- [NOG protein co-treated with Panobinostat co-treated with the compound co-treated with 4-(5-benzo(1,3)dioxol-5-yl-4-pyridin-2-yl-1H-imidazol-2-yl)benzamide] results in increased expression of PLEKHA2 mRNA (PMID 27188386)
- [NOG protein co-treated with Panobinostat co-treated with the compound co-treated with 4-(5-benzo(1,3)dioxol-5-yl-4-pyridin-2-yl-1H-imidazol-2-yl)benzamide] results in increased expression of PLOD2 mRNA (PMID 27188386)
- [NOG protein co-treated with Panobinostat co-treated with the compound co-treated with 4-(5-benzo(1,3)dioxol-5-yl-4-pyridin-2-yl-1H-imidazol-2-yl)benzamide] results in increased expression of PLP1 mRNA (PMID 27188386)
- [NOG protein co-treated with Panobinostat co-treated with the compound co-treated with 4-(5-benzo(1,3)dioxol-5-yl-4-pyridin-2-yl-1H-imidazol-2-yl)benzamide] results in increased expression of PLSCR1 mRNA (PMID 27188386)
- [NOG protein co-treated with Panobinostat co-treated with the compound co-treated with 4-(5-benzo(1,3)dioxol-5-yl-4-pyridin-2-yl-1H-imidazol-2-yl)benzamide] results in increased expression of PLXNA2 mRNA (PMID 27188386)
- [NOG protein co-treated with Panobinostat co-treated with the compound co-treated with 4-(5-benzo(1,3)dioxol-5-yl-4-pyridin-2-yl-1H-imidazol-2-yl)benzamide] results in increased expression of PMEPA1 mRNA (PMID 27188386)
- [NOG protein co-treated with Panobinostat co-treated with the compound co-treated with 4-(5-benzo(1,3)dioxol-5-yl-4-pyridin-2-yl-1H-imidazol-2-yl)benzamide] results in increased expression of PNP mRNA (PMID 27188386)
- [NOG protein co-treated with Panobinostat co-treated with the compound co-treated with 4-(5-benzo(1,3)dioxol-5-yl-4-pyridin-2-yl-1H-imidazol-2-yl)benzamide] results in increased expression of PODXL mRNA (PMID 27188386)
- [NOG protein co-treated with Panobinostat co-treated with the compound co-treated with 4-(5-benzo(1,3)dioxol-5-yl-4-pyridin-2-yl-1H-imidazol-2-yl)benzamide] results in increased expression of POLR3G mRNA (PMID 27188386)
- [NOG protein co-treated with Panobinostat co-treated with the compound co-treated with 4-(5-benzo(1,3)dioxol-5-yl-4-pyridin-2-yl-1H-imidazol-2-yl)benzamide] results in increased expression of POU5F1B mRNA (PMID 27188386)
- [NOG protein co-treated with Panobinostat co-treated with the compound co-treated with 4-(5-benzo(1,3)dioxol-5-yl-4-pyridin-2-yl-1H-imidazol-2-yl)benzamide] results in increased expression of POU5F1P3 mRNA (PMID 27188386)
- [NOG protein co-treated with Panobinostat co-treated with the compound co-treated with 4-(5-benzo(1,3)dioxol-5-yl-4-pyridin-2-yl-1H-imidazol-2-yl)benzamide] results in increased expression of POU5F1P4 mRNA (PMID 27188386)
- [NOG protein co-treated with Panobinostat co-treated with the compound co-treated with 4-(5-benzo(1,3)dioxol-5-yl-4-pyridin-2-yl-1H-imidazol-2-yl)benzamide] results in increased expression of PPARGC1B mRNA (PMID 27188386)
- [NOG protein co-treated with Panobinostat co-treated with the compound co-treated with 4-(5-benzo(1,3)dioxol-5-yl-4-pyridin-2-yl-1H-imidazol-2-yl)benzamide] results in increased expression of PPIB mRNA (PMID 27188386)
- [NOG protein co-treated with Panobinostat co-treated with the compound co-treated with 4-(5-benzo(1,3)dioxol-5-yl-4-pyridin-2-yl-1H-imidazol-2-yl)benzamide] results in increased expression of PPIC mRNA (PMID 27188386)
- [NOG protein co-treated with Panobinostat co-treated with the compound co-treated with 4-(5-benzo(1,3)dioxol-5-yl-4-pyridin-2-yl-1H-imidazol-2-yl)benzamide] results in increased expression of PPL mRNA (PMID 27188386)
- [NOG protein co-treated with Panobinostat co-treated with the compound co-treated with 4-(5-benzo(1,3)dioxol-5-yl-4-pyridin-2-yl-1H-imidazol-2-yl)benzamide] results in increased expression of PPM1J mRNA (PMID 27188386)
- [NOG protein co-treated with Panobinostat co-treated with the compound co-treated with 4-(5-benzo(1,3)dioxol-5-yl-4-pyridin-2-yl-1H-imidazol-2-yl)benzamide] results in increased expression of PPM1K mRNA (PMID 27188386)
- [NOG protein co-treated with Panobinostat co-treated with the compound co-treated with 4-(5-benzo(1,3)dioxol-5-yl-4-pyridin-2-yl-1H-imidazol-2-yl)benzamide] results in increased expression of PPP1R13L mRNA (PMID 27188386)
- [NOG protein co-treated with Panobinostat co-treated with the compound co-treated with 4-(5-benzo(1,3)dioxol-5-yl-4-pyridin-2-yl-1H-imidazol-2-yl)benzamide] results in increased expression of PPP1R1A mRNA (PMID 27188386)
- [NOG protein co-treated with Panobinostat co-treated with the compound co-treated with 4-(5-benzo(1,3)dioxol-5-yl-4-pyridin-2-yl-1H-imidazol-2-yl)benzamide] results in increased expression of PPP1R3B mRNA (PMID 27188386)
- [NOG protein co-treated with Panobinostat co-treated with the compound co-treated with 4-(5-benzo(1,3)dioxol-5-yl-4-pyridin-2-yl-1H-imidazol-2-yl)benzamide] results in increased expression of PPP1R3D mRNA (PMID 27188386)
- [NOG protein co-treated with Panobinostat co-treated with the compound co-treated with 4-(5-benzo(1,3)dioxol-5-yl-4-pyridin-2-yl-1H-imidazol-2-yl)benzamide] results in increased expression of PRAG1 mRNA (PMID 27188386)
- [NOG protein co-treated with Panobinostat co-treated with the compound co-treated with 4-(5-benzo(1,3)dioxol-5-yl-4-pyridin-2-yl-1H-imidazol-2-yl)benzamide] results in increased expression of PRDM14 mRNA (PMID 27188386)
- [NOG protein co-treated with Panobinostat co-treated with the compound co-treated with 4-(5-benzo(1,3)dioxol-5-yl-4-pyridin-2-yl-1H-imidazol-2-yl)benzamide] results in increased expression of PRDM1 mRNA (PMID 27188386)
- [NOG protein co-treated with Panobinostat co-treated with the compound co-treated with 4-(5-benzo(1,3)dioxol-5-yl-4-pyridin-2-yl-1H-imidazol-2-yl)benzamide] results in increased expression of PRELP mRNA (PMID 27188386)
- [NOG protein co-treated with Panobinostat co-treated with the compound co-treated with 4-(5-benzo(1,3)dioxol-5-yl-4-pyridin-2-yl-1H-imidazol-2-yl)benzamide] results in increased expression of PREX1 mRNA (PMID 27188386)
- [NOG protein co-treated with Panobinostat co-treated with the compound co-treated with 4-(5-benzo(1,3)dioxol-5-yl-4-pyridin-2-yl-1H-imidazol-2-yl)benzamide] results in increased expression of PRKACA mRNA (PMID 27188386)
- [NOG protein co-treated with Panobinostat co-treated with the compound co-treated with 4-(5-benzo(1,3)dioxol-5-yl-4-pyridin-2-yl-1H-imidazol-2-yl)benzamide] results in increased expression of PRKCA mRNA (PMID 27188386)
- [NOG protein co-treated with Panobinostat co-treated with the compound co-treated with 4-(5-benzo(1,3)dioxol-5-yl-4-pyridin-2-yl-1H-imidazol-2-yl)benzamide] results in increased expression of PRKCB mRNA (PMID 27188386)
- [NOG protein co-treated with Panobinostat co-treated with the compound co-treated with 4-(5-benzo(1,3)dioxol-5-yl-4-pyridin-2-yl-1H-imidazol-2-yl)benzamide] results in increased expression of PRKCH mRNA (PMID 27188386)
- [NOG protein co-treated with Panobinostat co-treated with the compound co-treated with 4-(5-benzo(1,3)dioxol-5-yl-4-pyridin-2-yl-1H-imidazol-2-yl)benzamide] results in increased expression of PRNP mRNA (PMID 27188386)

Compound: dorsomorphin (MeSH C516138)
